One subsystem of iECSP_1301, a genome-scale metabolic model of Escherichia coli O157:H7 str. TW14359: 14 reactions and 14 genes.

reaction | equation | compartment | EC | gene rule | PMID
D-serine dehydrogenase | NADP+ + D-Serine <-> 2-Aminomalonate semialdehyde + H+ + NADPH | cytosol | - | ydfG | -
L-serine dehydrogenase | NADP+ + L-Serine <-> 2-Aminomalonate semialdehyde + H+ + NADPH | cytosol | 1.1.1.276 | ydfG | -
Glycerate kinase | ATP + (R)-Glycerate -> D-Glycerate 2-phosphate + ADP + H+ | cytosol | 2.7.1.31, 2.7.1.165 | garK | -
N-methyltryptophan oxidase | N-Methyltryptophan + H2O + O2 -> Formaldehyde + Hydrogen peroxide + L-Tryptophan | cytosol | 1.5.3.2 | solA | -
Phosphoglycerate dehydrogenase | 3-Phospho-D-glycerate + NAD+ -> 3-Phosphohydroxypyruvate + H+ + NADH | cytosol | 1.1.1.95 | serA | -
Phosphoserine transaminase | 3-Phosphohydroxypyruvate + L-Glutamate -> 2-Oxoglutarate + O-Phospho-L-serine | cytosol | 2.6.1.52 | serC | -
Phosphoserine phosphatase (L-serine) | H2O + O-Phospho-L-serine -> Phosphate + L-Serine | cytosol | 3.1.3.3 | serB | -
Glycine hydroxymethyltransferase, reversible | L-Serine + 5,6,7,8-Tetrahydrofolate <-> Glycine + H2O + 5,10-Methylenetetrahydrofolate | cytosol | 2.1.2.1 | glyA | -
Glycine C-acetyltransferase | Acetyl-CoA + Glycine <-> L-2-Amino-3-oxobutanoate + CoA | cytosol | 2.3.1.29, 2.3.1.37 | kbl | -
L-serine deaminase | L-Serine -> Ammonium + Pyruvate | cytosol | 4.3.1.15, 4.3.1.19, 4.3.1.17 | tdcG or sdaA or sdaA or tnaA | -
Phospho-L-serine phosphatase (periplasmic) | H2O + O-Phospho-L-serine -> Phosphate + L-Serine | periplasm | 3.1.3.3 | aphA | -
Sarcosine oxidase | H2O + O2 + Sarcosine -> Formaldehyde + Glycine + Hydrogen peroxide | cytosol | 1.5.3.1 | solA | -
D-serine deaminase | D-Serine -> Ammonium + Pyruvate | cytosol | 4.3.1.18 | dsdA | -
L-threonine dehydrogenase | NAD+ + L-Threonine -> L-2-Amino-3-oxobutanoate + H+ + NADH | cytosol | 1.1.1.103 | tdh | -

Genes: ydfG, glyA, kbl, garK, solA, serA, serC, serB, aphA, dsdA, tdcG, sdaA, tnaA, tdh

Subsystem: Glycine and Serine Metabolism